PI3K - p110 (phosphoinositide-3-kinase, catalytic subunit)
Signalling relations curated in SPIKE. Organism: Homo sapiens.

- Family with members: PIK3CA, PIK3CG, PIK3CB, PIK3CD